Pathway figure: Structure of the Sln1-Ypd1-Ssk1 relay and the HOG MAPK pathway
Paper: Robust network structure of the Sln1-Ypd1-Ssk1 three-component phospho-relay prevents unintended activation of the HOG MAPK pathway in Saccharomyces cerevisiae. Joseph P Dexter, et al. BMC Syst Biol. 2015;9:17. PMC4377207, F1

Caption: Structure of the Sln1-Ypd1-Ssk1 relay and the HOG MAPK pathway. Under normal growth conditions, Sln1 activates Ypd1, which in turn inhibits Ssk1. Increased osmolarity inhibits Sln1, resulting in activation of Ssk1 and of the MAP kinase Hog1 through the upstream MAP3Ks Ssk2 and Ssk22 and the MAP2K Pbs2. Activated Hog1 regulates transcriptional and metabolic changes within the cell that increase production and retention of glycerol.
